CCNB1IP1 (Homo sapiens): relations recorded in Comparative Toxicogenomics Database

CCNB1IP1 is affected by (-)-epigallocatechin 3-gallate [PMID 22079256]; 14-Deoxy-11,12-didehydroandrographolide [PMID 22101062]; 2,2',4,4'-Tetrabromodiphenyl ether [PMID 19095052]; 5-aza-2'-deoxycytidine [PMID 23300844]; Delta(9)-tetrahydrocannabinol [PMID 29691375]; N(alpha)-methyl-L-tryptophan [PMID 31054353]; Zinc deficiency [PMID 22171008]; acrolein [PMID 32699268]; alpha-pinene [PMID 32699268]; benzo[a]pyrene [PMID 20106945, 21632981]; bicalutamide [PMID 15638997]; bisphenol A [PMID 20678512]; butanal [PMID 30002397]; cadmium dichloride [PMID 21457566]; cisplatin [PMID 23300844]; cobalt dichloride [PMID 19376846]; cyclosporin A [PMID 25562108]; dicrotophos [PMID 28302478]; doxorubicin [PMID 29803840]; ethyl methanesulfonate [PMID 23649840]; heptanal [PMID 30002397]; hexanal [PMID 30002397]; leflunomide [PMID 28988120]; methyl methanesulfonate [PMID 23649840]; nonanal [PMID 30002397].
CCNB1IP1 is affected by octanal [PMID 30002397]; ozone [PMID 32699268]; pentanal [PMID 30002397]; phenobarbital [PMID 19159669]; potassium chromate [PMID 22079256]; propanal [PMID 30002397]; quercetin [PMID 21632981]; rotenone [PMID 29955902]; sodium arsenite [PMID 34032870]; sunitinib [PMID 31533062]; thapsigargin [PMID 22378314]; tunicamycin [PMID 22378314, 29453283]; valproic acid [PMID 23179753, 25192806, 25979313, 29154799]; volatile organic compound [PMID 32699268].